Pathway figure: Possible mechanisms of opioid receptor-mediated influence of morphine on tumor growth
Paper: Management of cancer pain: 1. Wider implications of orthodox analgesics. Susannah K Lee, et al. Int J Gen Med. 2014;7:49-58. PMC3891517, F3
Automatic matches of the figure's words to Homo sapiens gene names (unchecked): EGF, SRC, BAD, CCND1, RHOA

Caption: Possible mechanisms of opioid receptor-mediated influence of morphine on tumor growth. Morphine binds to the μ-opioid receptor and stimulates a range of signaling pathways, and can thus promote different aspects of the cancer process as follows: (1) MAPK/ERK pathway, promoting cell cycle progression; (2) PI3K/Akt pathway, mediating anti-apoptotic effects; (3) UPA expression upregulation and secretion, promoting metastasis; (4) transactivation of VEGF receptors which induces angiogenesis; and (5) suppression of the function of T-lymphocytes, leading to immunosuppression. (+) and (−) denote stimulation and inhibition, respectively.Note: Reproduced from Naunyn Schmiedebergs Archives of Pharmacology, 384/3, 2011, 221–230, The role of morphine in regulation of cancer cell growth, Gach K, Wyrębska A, Fichna J, Janecka A, copyright © 2011, with kind permission from Springer Science and Business Media.Abbreviations: ECM, extracellular matrix; EGF, epidermal growth factor; ERK, extracellular signal-regulated kinase; MAPK, mitogen-activated protein kinase; PI3K, phosphatidylinositol 3′-kinase; RhoA, ras homolog gene family member A; UPA, urokinase plasminogen activator; VEGF, vascular endothelial growth factor; Src, non-receptor tyrosine kinase; Akt, protein kinase B.
